Left side:
- L-glycero-L-galacto-octuluronate: CHEBI:146210; formula C8H13O9, charge -1; SMILES O=C(CO)[C@@H](O)[C@H](O)[C@H](O)[C@@H](O)[C@@H](O)C(=O)[O-]
- ATP [ATP(4−)]: CHEBI:30616; formula C10H12N5O13P3, charge -4; SMILES Nc1ncnc2c1ncn2[C@@H]1O[C@H](COP(=O)([O-])OP(=O)([O-])OP(=O)([O-])[O-])[C@@H](O)[C@H]1O
Right side:
- L-glycero-L-galacto-octuluronate-1-phosphate: CHEBI:146211; formula C8H12O12P, charge -3; SMILES O=C(COP(=O)([O-])[O-])[C@@H](O)[C@H](O)[C@H](O)[C@@H](O)[C@@H](O)C(=O)[O-]
- ADP [ADP(3−)]: CHEBI:456216; formula C10H12N5O10P2, charge -3; SMILES Nc1ncnc2c1ncn2[C@@H]1O[C@H](COP(=O)([O-])OP(=O)([O-])[O-])[C@@H](O)[C@H]1O
- H(+) [hydron]: CHEBI:15378; formula H, charge 1; SMILES [H+]
Reaction SMILES (left to right): O=C(CO)[C@@H](O)[C@H](O)[C@H](O)[C@@H](O)[C@@H](O)C(=O)[O-].NC1=NC=NC2=C1N=CN2[C@@H]1O[C@H](COP(=O)([O-])OP(=O)([O-])OP(=O)([O-])[O-])[C@@H](O)[C@H]1O>>O=C(COP(=O)([O-])[O-])[C@@H](O)[C@H](O)[C@H](O)[C@@H](O)[C@@H](O)C(=O)[O-].NC1=NC=NC2=C1N=CN2[C@@H]1O[C@H](COP(=O)([O-])OP(=O)([O-])[O-])[C@@H](O)[C@H]1O.[H+]
Status: approved, chemically balanced.

Enzymes curated in Swiss-Prot (1 proteins, 1 organisms):
- Escherichia coli (strain K12): ydjH, L-glycero-L-galacto-octuluronate kinase (P77493; experimental; PMID:31314509)

Literature: PMID:31314509

These participants make up RHEA:64040: L-glycero-L-galacto-octuluronate + ATP = L-glycero-L-galacto-octuluronate-1-phosphate + ADP + H(+)
Cross-references: EcoCyc RXN-21533; MetaCyc RXN-21533
